Reaction: NADP(+) (MNXM5) + CoA (MNXM727276) + a very-long-chain fatty aldehyde (MNXM96241) = a very-long-chain fatty acyl-CoA (MNXM728070) + NADPH (MNXM738702)
Not balanced or not checked.

The same reaction in each source database:
- MetaCyc: a very-long-chain fatty aldehyde + coenzyme A + NADP+ <= a very-long-chain fatty acyl-CoA + NADPH + H+
- ModelSEED: NADP + CoA + Very-Long-Chain-Aldehydes = NADPH + H+ + VERY-LONG-CHAIN-FATTY-ACYL-COA

Names: RXN-1021.c; long-chain-fatty-acyl-CoA reductase
EC numbers: 1.2.1; 1.2.1.50 (long-chain-fatty-acyl-CoA reductase)
Source identifiers: MetaCyc RXN-1021, ModelSEED rxn20882
MetaNetX MNXR116346
